EC 1.14.13.B34: N-demethylase reductase (BRENDA)
Class: Oxidoreductases > Acting on paired donors, with incorporation or reduction of molecular oxygen > With NADH or NADPH as one donor, and incorporation of one atom of oxygen into the other donor
Synonyms: NdmD, Rieske nonheme iron oxygenase reductase, RO reductase

Retnadhas, S.; Gummadi, S.N. Identification and characterization of oxidoreductase component (NdmD) of methylxanthine oxygenase system in Pseudomonas sp. NCIM 5235 (2018), Appl. Microbiol. Biotechnol., 102, 7913-7926 .
Organisms: Pseudomonas sp. NCIM 5235
Protein: A0A2U9IY48 (isolated from coffee plantation soil in Ooty, India)
Substrates and products: enzyme NdmD shows broad substrate specificity with highest catalytic efficiency towards cytochrome c. The enzyme NdmD shows cytochrome c reductase (ccr, EC 1.1.1.2) activity towards three different substrates cytochrome c, DCPIP, and potassium ferricyanide,, kinetics overviews. NdmD also assists as an oxidoreductase the demethylase activity of NdmA, NdmB, and NdmC, overview. NdmD is the reductase component of the different methylxanthine demethylases. NdmD does not catalyze caffeine demethylation but only acts as a reductase
Cofactors: NAD(P)H
Metals and ions: Mg2+ and Mn2+ do not cause any significant change in enzyme activity
Inhibitors (-): Co2+ (67% inhibition); Cu2+ (complete inhibition); Ni2+ (42% inhibition); Zn2+ (35% inhibition)
KM: Michaelis-Menten kinetics
Specific activity: 23.88 µmol/min/mg (purified recombinant enzyme, pH 8.0, 25°C, substrate cytochrome c)
Function: evolution (the N-terminal Rieske domain found in NdmD is a product of domain shuffling between NdmC and NdmD during evolution and is not required for its reductase activity); malfunction (65% loss in reductase activity of NdmD can be attributed to the fractional loss of flavin by disruption of the flavin-binding environment of FMN-binding pocket. Deletion of N-terminal Rieske domain does not disrupt flavin binding in the constructs DELTA114NdmD and DELTA250NdmD); metabolism (based on the sequence of a genomic fragment, caffeine demethylation enzyme system found in Pseudomonas sp. is predicted to consist of a two two-component Rieske monooxygenases namely NdmA and NdmB specific towards methyl groups at 1 and 3 positions in xanthine ring respectively and one kind of three-component Rieske monooxygenase system comprising a monooxygenase NdmC specific towards 7-methylxanthine, a reductase component NdmD and a structural protein NdmE. NdmD also acts as the reductase component for NdmA and NdmB. The Rieske domain present in NdmD serves to function as an electron transfer domain during catalysis by NdmC as it lacks its own Rieske domain. NdmC forms a large multi-subunit complex comprising 2 monomeric units of each NdmC, NdmD, and NdmE and follows the typical electron flow pattern of Rieske oxygenases. The N-terminal Rieske domain found in NdmD is a product of domain shuffling between NdmC and NdmD during evolution and is not required for its reductase activity); NdmD in Pseudomonas sp. has a unique domain fusion in its N-terminal that is not observed in any other Rieske oxygenase reductases reported so far. The N-terminal Rieske domain found in NdmD is a product of domain shuffling between NdmC and NdmD during evolution and is not required for its reductase activity; physiological function (Pseudomonas sp. NCIM 5235 is a caffeine-degrading bacterial strain that metabolizes caffeine by sequential demethylation using methylxanthine demethylases, including 7-methylxanthine demethylase NdmC. These enzymes belong to the class of two-component Rieske oxygenases and require an oxidoreductase, NdmD, for efficient catalysis. Three oxygenases (NdmA, NdmB, and NdmC) specific towards methyl groups at 1, 3, and 7 positions in xanthine ring share a common reductase component, NdmD, analysis of NdmD parameters and function, overview. NdmD acts as the reductase component for NdmA, NdmB, and NdmC. The Rieske domain present in NdmD serves to function as an electron transfer domain during catalysis by NdmC as it lacks its own Rieske domain)
Source tissue: cell culture (strain NCIM 5235 can utilize caffeine as sole source of carbon and nitrogen for growth)
Variants: to determine the role of N-terminal Rieske domain in NdmD reductase activity, two deletion constructs DELTA114NdmD and DELTA250NdmD are made. Cytochrome c reductase (ccr) activity of the NdmD constructs and demethylase activity of NdmA in the presence of NdmD constructs show that there is no significant difference in the catalytic activity of NdmD upon deletion of its N-terminal Rieske domain
Subunits: x * 65000, about, recombinant His-tagged NdmD, SDS-PAGE; NdmC forms a large multi-subunit complex comprising 2 monomeric units of each NdmC, NdmD, and NdmE and follows the typical electron flow pattern of Rieske oxygenases. The Rieske domain present in NdmD serves to function as an electron transfer domain during catalysis by NdmC as it lacks its own Rieske domain. Enzyme domain structure, overview
pH optimum: 8
pH range: 6-10 (40% of maximal activity at pH 6.0, 60% at pH 10.0)
Temperature optimum: 35 °C
Temperature range: 15-45 °C (activity range, a drastic drop in activity is observed above 40°C, 16% of maximal activity at 45°C)
Cloning: gene ndmD, genetic organization of caffeine-degrading genes and its isolation and of the ndmD gene, recombinant expression of His-tagged wild-type and mutant NdmDs in Escherichia coli strain BL21
Purification: recombinant His-tagged NdmD 3.63fold from Escherichia coli strain BL21 by nickel affinity chromatography
Names used: NdmD

Kim, J.H.; Kim, B.H.; Brooks, S.; Kang, S.Y.; Summers, R.M.; Song, H.K. Structural and mechanistic insights into caffeine degradation by the bacterial N-demethylase complex (2019), J. Mol. Biol., 431, 3647-3661 .
Organisms: Pseudomonas putida, Pseudomonas putida CBB5
Protein: A0A0M3CPH9 [Pseudomonas putida, Pseudomonas putida CBB5]
Substrates and products: the enzyme NdmD shows cytochrome c reductase (ccr, EC 1.1.1.2) activity. NdmD also is the RO reductase that forms a stable ternary complex with NdmC and NdmE (NdmCDE). Since NdmC detaches the N-7 methyl group from methylxanthine derivatives, the NdmCDE complex is responsible for the last N-demethylation step of caffeine to xanthine. But NdmD is also needed by both demethylases NdmA and NdmB for electron transport from NADH to the oxygen activation site, as a demethylase reductase. Therefore, it is expected that transient interaction would exist between them [Pseudomonas putida, Pseudomonas putida CBB5]
Cofactors: Ferredoxin [Pseudomonas putida]; NADH [Pseudomonas putida]
Function: evolution (NdmD is an FNR-type family member and is classified as a type 1A reductase in the two-component system, which is composed of a FMN-binding domain, NADH-binding domain, and C-terminal plant-type ferredoxin domain. There is an additional Rieske domain at the N-terminus of NdmD, which is a unique feature compared with other RO reductases) [Pseudomonas putida]; metabolism (Rieske nonheme iron oxygenases (ROs) catalyze the initial oxygenation reaction of aromatic compounds by enantio- and regiospecific reactions. The type of RO in Pseudomonas putida strain CBB5, consists of the monooxygenasesNdmA, NdmB, and NdmC, which specifically detach methyl groups from the N-1, N-3, and N-7 positions of methylxanthine derivatives, respectively. The N-demethylation of caffeine to xanthine occurs via three steps: NdmA and NdmB catalyze the initial two steps of N-demethylation, and the intermediate product, 7-methylxanthine, is further catalyzed to xanthine by an unusual RO-reductase complex, the NdmCDE heterotrimer. Heterohexamerization of NdmA and NdmB under physiological conditions. NdmD is the RO reductase that forms a stable ternary complex with NdmC and NdmE (NdmCDE). Since NdmC detaches the N-7 methyl group from methylxanthine derivatives, the NdmCDE complex is responsible for the last N-demethylation step of caffeine to xanthine. But NdmD is also needed by both NdmA and NdmB for electron transport from NADH to the oxygen activation site. Therefore, it is expected that transient interaction would exist between them. Electron transfer pathway from the ferredoxin domain of NdmD to caffeine in the catalytic site of NdmA. Enzyme complex structure analysis structure-function analysis, overview) [Pseudomonas putida]; analysis of the binary structure of NdmA with the ferredoxin domain of NdmD, which is the first structural information for the plant-type ferredoxin domain in a complex state. Interaction analysis of NdmD with NdmA, B, and C, detailed overview [Pseudomonas putida]; physiological function (some bacteria, such as Pseudomonas putida strain CBB5, utilize caffeine as a sole carbon and nitrogen source by degrading it through sequential N-demethylation catalyzed by five enzymes: NdmA, NdmB, NdmC, NdmD, and NdmE) [Pseudomonas putida]
Source tissue: cell culture (soil bacterium Pseudomonas putida strain CBB5 can use caffeine (1,3,7-trimethylxanthine) as a sole carbon and nitrogen source) [Pseudomonas putida]
Subunits: the enzyme occurs as a Rieske nonheme iron oxygenase (RO)-reductase complex, the NdmCDE heterotrimer. NdmCDE domain architecture analysis, NdmC contains the ligand-binding domain, and the remaining Rieske domain must be nonfunctional because the metal coordinating residues are not conserved. Instead, a potentially functional, unique Rieske domain is located at the N-terminus of NdmD. In addition to the N-terminal Rieske domain, NdmD is composed of a flavin mononucleotide (FMN)-binding domain, an NADH-binding domain, and a C-terminal plant-type ferredoxin domain. NdmE has no discernable function, but exhibits high structural similarity to many glutathione-S-transferases. NdmE might facilitate complex formation by structural alignment [Pseudomonas putida]
pH optimum: 7.5 (assay at) [Pseudomonas putida]
Temperature optimum: 30 °C (assay at) [Pseudomonas putida]
Cloning: gene ndmD, recombinant overexpression of N-terminally MBP-tagged NdmD, coexpression with NdmC and NdmE [Pseudomonas putida]
Purification: recombinant N-terminally MBP-tagged NdmD by affinity chromatography, ion exchange chromatography, and gel filtration, copurification with NdmC and NdmE [Pseudomonas putida]
Names used: NdmD [Pseudomonas putida]; Rieske nonheme iron oxygenase reductase [Pseudomonas putida]; RO reductase [Pseudomonas putida]